# hsa-miR-1537-3p

Organism: Homo sapiens
Source: miRTarBase
Content: experimentally tested microRNA to target interactions; genes are those of the organism named

Weak evidence from HITS-CLIP, PMID 19536157 (1):
- IL6R (interleukin 6 receptor)

Weak evidence from HITS-CLIP, PMID 23313552 (1):
INPP5B

Weak evidence from HITS-CLIP, PMID 23824327 (3):
FMNL3, SZRD1, ZNF581

Weak evidence from PAR-CLIP, PMID 20371350 (1):
FZD1

Weak evidence from PAR-CLIP, PMID 21572407 (5):
GPR27, PHLPP2, PMAIP1, RAB4A, SPPL3

Weak evidence from PAR-CLIP, PMID 23592263 (4):
- YBX1 (Y-box binding protein 1)
- FOXK1 (forkhead box K1)
- ZDHHC20 (zDHHC palmitoyltransferase 20)
- SLC11A2 (solute carrier family 11 member 2)

Weak evidence from PAR-CLIP, PMID 26701625 (1):
PLEKHM1

Weak evidence from PAR-CLIP, PMID 27292025 (1):
NUCB1
